Relations of Homo sapiens SIX5 in Comparative Toxicogenomics Database, through Pathway Commons
Pathway Commons computed the links between genes from records about chemicals. Many just mean that two genes share a chemical or a treatment in the cited papers.

SIX5 has its expression controlled by NOG [PMID 27188386].
SIX5 is affected by 17beta-estradiol [PMID 22574217]; 2,2',4,4',5,5'-hexachlorobiphenyl [PMID 23146750]; 2,2',4,4'-Tetrabromodiphenyl ether [PMID 23146750]; 2-methylcholine [PMID 21179406]; 3,3',4,4',5-pentachlorobiphenyl [PMID 23146750]; CGP 52608 [PMID 28238834]; N(alpha)-methyl-L-tryptophan [PMID 31054353]; Resveratrol [PMID 23557933]; bisphenol A [PMID 23146750, 30816183]; butanal [PMID 26079696]; cadmium atom [PMID 21120746]; dorsomorphin [PMID 27188386]; doxorubicin [PMID 29803840]; iron dichloride [PMID 35984750]; mercury dibromide [PMID 26272509, 27188386]; niclosamide [PMID 36318118]; perfluorooctanoic acid [PMID 23146750]; phenylmercury acetate [PMID 26272509, 27188386]; thapsigargin [PMID 22378314]; thimerosal [PMID 27188386]; urethane [PMID 28818685]; valproic acid [PMID 23179753, 26272509, 27188386, 28001369, 29154799].
SIX5 is in a complex with RORA.